MNXR173297: Allantoin amidohydrolase

Reaction: (R)-allantoin + H2O = H(+) + allantoate
Mass and charge balanced.
Compounds:
- (R)-allantoin (MNXM1092555; chebi:15677), C4H6N4O3, charge 0, SMILES NC(=O)N[C@@H]1NC(=O)NC1=O
- H2O (WATER; mnx:WATER), H2O, charge 0, SMILES [H]O[H]
- H(+) (MNXM1; mnx:PROTON), H, charge 1, SMILES [H+]
- allantoate (MNXM584; chebi:17536), C4H7N4O4, charge -1, SMILES NC(=O)NC(NC(N)=O)C(=O)[O-]
EC numbers: 3.5.2.5 (allantoinase)

The same reaction in each source database:
- ModelSEED rxn15333 (Allantoin amidohydrolase; R02424): H2O + (R)-Allantoin = H+ + Allantoate
